Relations of Homo sapiens NDUFS6 in Comparative Toxicogenomics Database, through Pathway Commons
This database curates links between chemicals and genes. Its gene-to-gene pairs are inferred by rule, often only because both genes are linked to the same chemical, so the cited papers may not show a direct effect.

NDUFS6 has its expression controlled by INS [PMID 28628672]; PON1 [PMID 21673326].
NDUFS6 has its state changed by AQP7 [PMID 11972053, 32406909]; AQP9 [PMID 11972053, 19341753, 32406909]; AS3MT [PMID 28537708, 32406909]; CTSL [PMID 23968587, 32406909]; GSTO1 [PMID 16930657, 32406909]; PNP [PMID 12928150, 19248796, 32406909]; SLCO1B1 [PMID 16479312, 32406909].
NDUFS6 is affected by 3-isobutyl-1-methyl-7H-xanthine [PMID 28628672]; CGP 52608 [PMID 28238834]; arsenite(3-) [PMID 32406909]; atrazine [PMID 22378314]; benzo[a]pyrene [PMID 27901495]; bisphenol A [PMID 29027980, 30816183, 33221593, 33670352, 35598803, 37567409]; bisphenol F [PMID 28628672]; copper(II) sulfate [PMID 19549813]; dexamethasone [PMID 28628672]; indometacin [PMID 28628672]; lipopolysaccharide [PMID 31059760]; ochratoxin A [PMID 17316727]; paracetamol [PMID 22230336, 25704631, 31059760]; perfluorooctanoic acid [PMID 26879310]; phenobarbital [PMID 19159669]; rotenone [PMID 18191903]; sodium arsenite [PMID 29361514, 34032870]; valproic acid [PMID 29154799]; zidovudine [PMID 16894629].
NDUFS6 is in a complex with G3BP1; RORA.